MNXR172240: non-specific serine/threonine protein kinase

Reaction: phosporylated Neurexin-1 + ADP = Neurexin-1 + ATP
Not balanced or not checked.
EC numbers: 2.7.11.1 (non-specific serine/threonine protein kinase)

The same reaction in each source database:
- SABIO-RK 14353: ATP + Neurexin-1 = ADP + phosporylated Neurexin-1
